Curated chemical-gene interactions, Comparative Toxicogenomics Database
Organism: Oxya chinensis

Effects on cell and tissue processes:
- the compound results in increased positive regulation of reactive oxygen species biosynthetic process, in Tissues (PMID 31648074)
- the compound results in increased regulation of superoxide dismutase activity, in Tissues (PMID 31648074)

Compound: Chlorpyrifos (MeSH D004390)
